RHEA:41928: (2E)-octadecenoyl-[ACP] + NADPH + H(+) = octadecanoyl-[ACP] + NADP(+)

Left side:
- (2E)-octadecenoyl-[ACP]: GENERIC:9655; reactive part O-(S-2E-octadecenoylpantetheine-4'-phosphoryl)-L-serine residue (CHEBI:78489)
- NADPH [NADPH(4−)]: CHEBI:57783; formula C21H26N7O17P3, charge -4; SMILES NC(=O)C1=CN([C@@H]2O[C@H](COP(=O)([O-])OP(=O)([O-])OC[C@H]3O[C@@H](n4cnc5c(N)ncnc54)[C@H](OP(=O)([O-])[O-])[C@@H]3O)[C@@H](O)[C@H]2O)C=CC1
- H(+) [hydron]: CHEBI:15378; formula H, charge 1; SMILES [H+]
Right side:
- octadecanoyl-[ACP]: GENERIC:9656; reactive part O-(S-octadecanoylpantetheine-4'-phosphoryl)-L-serine residue (CHEBI:78495)
- NADP(+) [NADP(3−)]: CHEBI:58349; formula C21H25N7O17P3, charge -3; SMILES NC(=O)c1ccc[n+]([C@@H]2O[C@H](COP(=O)([O-])OP(=O)([O-])OC[C@H]3O[C@@H](n4cnc5c(N)ncnc54)[C@H](OP(=O)([O-])[O-])[C@@H]3O)[C@@H](O)[C@H]2O)c1
Reaction SMILES (left to right): *N[C@@H](COP(=O)([O-])OCC(C)(C)[C@@H](O)C(=O)NCCC(=O)NCCSC(=O)/C=C/CCCCCCCCCCCCCCC)C(*)=O.NC(=O)C1=CN([C@@H]2O[C@H](COP(=O)([O-])OP(=O)([O-])OC[C@H]3O[C@@H](N4C=NC5=C4N=CN=C5N)[C@H](OP(=O)([O-])[O-])[C@@H]3O)[C@@H](O)[C@H]2O)C=CC1.[H+]>>*N[C@@H](COP(=O)([O-])OCC(C)(C)[C@@H](O)C(=O)NCCC(=O)NCCSC(=O)CCCCCCCCCCCCCCCCC)C(*)=O.NC(=O)C1=CC=C[N+]([C@@H]2O[C@H](COP(=O)([O-])OP(=O)([O-])OC[C@H]3O[C@@H](N4C=NC5=C4N=CN=C5N)[C@H](OP(=O)([O-])[O-])[C@@H]3O)[C@@H](O)[C@H]2O)=C1
Status: approved, chemically balanced.

Enzymes curated in Swiss-Prot (5 proteins, 5 organisms):
- Homo sapiens (Human): FASN, Fatty acid synthase (P49327; physiological direction left-to-right; experimental; PMID:7567999, PMID:8962082)
- Bos taurus (Bovine): FASN, Fatty acid synthase (Q71SP7; physiological direction left-to-right; by similarity)
- Gallus gallus (Chicken): FASN, Fatty acid synthase (P12276; physiological direction left-to-right; by similarity)
- Mus musculus (Mouse): Fasn, Fatty acid synthase (P19096; physiological direction left-to-right; by similarity)
- Rattus norvegicus (Rat): Fasn, Fatty acid synthase (P12785; physiological direction left-to-right; by similarity)

Literature: PMID:7567999, PMID:8962082
